Automatic matches of the figure's words to Homo sapiens gene names (unchecked): SMAD2, SMAD3, PCNA

Caption: The schematic illustrates the antiproliferative effect of P. indica extract and the proposed mechanism through the TGF-β mediated SMAD2/3 and ERK1/2 pathways. The extract of P. indica exhibits inhibition of WPMY-1 cell proliferation in both primary and secondary screenings. It also inhibits cell proliferation via the TGF-β signaling pathway by reducing the expression of both p-SMAD2/3 and p-ERK1/2 proteins. It diminishes the expression of PCNA protein, a marker indicative of cell proliferation, and impedes cell proliferation
Paper: Standardized Pluchea Indica Leaf Extract Exhibited Antiproliferative Activity Against TGF‐β‐induced Prostate Stromal Cells (WPMY‐1) Through G0/G1 Phase Cell Cycle Arrest via SMAD2/3 and ERK1/2 Signaling Pathways. YANISA KANPHET, et al. In Vivo. 2025;39(2). PMC11884491, F7
Pathway figure: Schematic illustrates the antiproliferative effect of P
